Pathway: L-lysine biosynthesis via DAP pathway
Organism: Pectobacterium carotovorum subsp. carotovorum (strain PC1)

Class: Amino-acid biosynthesis

Sub-pathway: (S)-tetrahydrodipicolinate from L-aspartate
Step 4 of 4: 4-hydroxy-tetrahydrodipicolinate reductase, gene dapB (PC1_3649), UniProt C6DF00, EC 1.17.1.8
  (S)-2,3,4,5-tetrahydrodipicolinate + NAD(+) + H2O = (2S,4S)-4-hydroxy-2,3,4,5-tetrahydrodipicolinate + NADH + H(+) [RHEA:35323]
  (S)-2,3,4,5-tetrahydrodipicolinate + NADP(+) + H2O = (2S,4S)-4-hydroxy-2,3,4,5-tetrahydrodipicolinate + NADPH + H(+) [RHEA:35331]
  Location: Cytoplasm
  Evidence for the pathway: by sequence model

Sub-pathway: DL-2,6-diaminopimelate from LL-2,6-diaminopimelate
Step 1 of 1: Diaminopimelate epimerase, gene dapF (PC1_3975), UniProt C6DHB7, EC 5.1.1.7
  (2S,6S)-2,6-diaminopimelate = meso-2,6-diaminopimelate [RHEA:15393]
  Location: Cytoplasm
  Evidence for the pathway: by sequence model
